Enzyme class EC 7.6.2.-: Translocases > Catalysing the translocation of other compounds > Linked to the hydrolysis of a nucleoside triphosphate

Members:

- EC 7.6.2.1: P-type phospholipid transporter. ATP + H2O + phospholipidSide 1 = ADP + phosphate + phospholipidSide 2
- EC 7.6.2.2: ABC-type xenobiotic transporter. ATP + H2O + xenobioticSide 1 = ADP + phosphate + xenobioticSide 2
- EC 7.6.2.3: ABC-type glutathione-S-conjugate transporter. an S-substituted glutathione(in) + ATP + H2O = an S-substituted glutathione(out) + ADP + phosphate + H(+)
- EC 7.6.2.4: ABC-type fatty-acyl-CoA transporter. an acyl-CoA(out) + ATP + H2O = an acyl-CoA(in) + ADP + phosphate + H(+)
- EC 7.6.2.5: ABC-type heme transporter. heme b(in) + ATP + H2O = heme b(out) + ADP + phosphate + H(+)
- EC 7.6.2.6: ABC-type guanine transporter. guanine(out) + ATP + H2O = guanine(in) + ADP + phosphate + H(+)
- EC 7.6.2.7: ABC-type taurine transporter. taurine(out) + ATP + H2O = taurine(in) + ADP + phosphate + H(+)
- EC 7.6.2.8: ABC-type vitamin B12 transporter. an R-cob(III)alamin(out) + ATP + H2O = an R-cob(III)alamin(in) + ADP + phosphate + H(+)
- EC 7.6.2.9: ABC-type quaternary amine transporter. a quaternary ammonium(out) + ATP + H2O = a quaternary ammonium(in) + ADP + phosphate + H(+)
- EC 7.6.2.10: ABC-type glycerol 3-phosphate transporter. sn-glycerol 3-phosphate(out) + ATP + H2O = sn-glycerol 3-phosphate(in) + ADP + phosphate + H(+)
- EC 7.6.2.11: ABC-type polyamine transporter. ATP + H2O + polyamine-[polyamine-binding protein]Side 1 = ADP + phosphate + polyamineSide 2 + [polyamine-binding protein]Side 1
- EC 7.6.2.12: ABC-type capsular-polysaccharide transporter. ATP + H2O + capsular polysaccharide-[capsular polysaccharide-binding protein]Side 1 = ADP + phosphate + capsular polysaccharideSide 2 + [capsular polysaccharide-binding protein]Side 1
- EC 7.6.2.13: ABC-type autoinducer-2 transporter. ATP + H2O + (2R,4S)-2-methyl-2,3,3,4-tetrahydroxytetrahydrofuran-[AI-2-binding protein]Side 1 = ADP + phosphate + (2R,4S)-2-methyl-2,3,3,4-tetrahydroxytetrahydrofuranSide 2 + [AI-2-binding protein]Side 1
- EC 7.6.2.14: ABC-type aliphatic sulfonate transporter. ATP + H2O + aliphatic sulfonate-[sulfonate-binding protein]Side 1 = ADP + phosphate + aliphatic sulfonateSide 2 + [sulfonate-binding protein]Side 1
- EC 7.6.2.15: ABC-type thiamine transporter. thiamine(out) + ATP + H2O = thiamine(in) + ADP + phosphate + H(+)
- EC 7.6.2.16: ABC-type putrescine transporter. putrescine(out) + ATP + H2O = putrescine(in) + ADP + phosphate + H(+)
